MNXR155298: Chloride Transport via Hydroxide Antiport (2:1)

Reaction: 2 chloride [side 1] + H2O [side 2] = 2 chloride [side 2] + H2O [side 1]
Mass and charge balanced. Transport between compartments.
Compounds:
- chloride (MNXM735978; chebi:17996), Cl, charge -1, SMILES [Cl-]
- H2O (WATER; mnx:WATER), H2O, charge 0, SMILES [H]O[H]

The same reaction in each source database:
- BiGG CLOHtex2_1 (Chloride Transport via Hydroxide Antiport (2:1)): 2 Chloride [cytosol] + H2O H2O [extracellular] = H2O H2O [cytosol] + 2 Chloride [extracellular]
- VMH CLOHtex2: Water [cytosol] + 2 Chloride [extracellular] => Water [extracellular] + 2 Chloride [cytosol]
